p-coumaric acid
Sus scrofa, Comparative Toxicogenomics Database, MeSH C495469

Effects on cell and tissue processes:
- p-coumaric acid results in decreased alpha-amylase activity, in Pancreas (PMID 28724199)
